RHEA:71647: medium-chain-enoyl-CoA hydratase

Enzyme classification: EC 4.2.1.74, medium-chain-enoyl-CoA hydratase
Equation: a medium-chain (3S)-3-hydroxyacyl-CoA = a medium-chain (2E)-enoyl-CoA + H2O
Left side:
- a medium-chain (3S)-3-hydroxyacyl-CoA [medium-chain (3S)-hydroxy fatty acyl-CoA(4−)]: CHEBI:191200; formula C24H35N7O18P3SR, charge -4; SMILES *[C@H](O)CC(=O)SCCNC(=O)CCNC(=O)[C@H](O)C(C)(C)COP(=O)([O-])OP(=O)([O-])OC[C@H]1O[C@@H](n2cnc3c(N)ncnc32)[C@H](O)[C@@H]1OP(=O)([O-])[O-]
Right side:
- a medium-chain (2E)-enoyl-CoA [medium-chain 2,3-trans-enoyl CoA(4−)]: CHEBI:83726; formula C24H33N7O17P3SR, charge -4; SMILES */C=C/C(=O)SCCNC(=O)CCNC(=O)[C@H](O)C(C)(C)COP(=O)([O-])OP(=O)([O-])OC[C@H]1O[C@@H](n2cnc3c(N)ncnc32)[C@H](O)[C@@H]1OP(=O)([O-])[O-]
- H2O [water]: CHEBI:15377; formula H2O, charge 0; SMILES O
Reaction SMILES (left to right): *[C@H](O)CC(=O)SCCNC(=O)CCNC(=O)[C@H](O)C(C)(C)COP(=O)([O-])OP(=O)([O-])OC[C@H]1O[C@@H](N2C=NC3=C2N=CN=C3N)[C@H](O)[C@@H]1OP(=O)([O-])[O-]>>*/C=C/C(=O)SCCNC(=O)CCNC(=O)[C@H](O)C(C)(C)COP(=O)([O-])OP(=O)([O-])OC[C@H]1O[C@@H](N2C=NC3=C2N=CN=C3N)[C@H](O)[C@@H]1OP(=O)([O-])[O-].[H]O[H]
Status: approved, chemically balanced.
Gene Ontology function: GO:0018812 3-hydroxyacyl-CoA dehydratase activity
Cross-references: MetaCyc RXN-23155
Specific form of: a (3S)-3-hydroxyacyl-CoA = a (2E)-enoyl-CoA + H2O (RHEA:16105)
General form of 8 reaction(s):
- (3S)-hydroxyhexanoyl-CoA = (2E)-hexenoyl-CoA + H2O (RHEA:30547)
- (3S)-3-hydroxydodecanoyl-CoA = (2E)-dodecenoyl-CoA + H2O (RHEA:31075)
- (3S)-hydroxydecanoyl-CoA = (2E)-decenoyl-CoA + H2O (RHEA:31191)
- (3S)-hydroxyoctanoyl-CoA = (2E)-octenoyl-CoA + H2O (RHEA:31199)
- (2E,5Z)-dodecadienoyl-CoA + H2O = (3S)-hydroxy-(5Z)-dodecenoyl-CoA (RHEA:82959)
- (2E,6Z)-dodecadienoyl-CoA + H2O = (3S)-hydroxy-(6Z)-dodecenoyl-CoA (RHEA:84407)
- (2E,6Z,9Z)-dodecatrienoyl-CoA + H2O = (3S)-hydroxy-(6Z,9Z)-dodecadienoyl-CoA (RHEA:84659)
- (2E,7Z)-decadienoyl-CoA + H2O = (3S)-hydroxy-(7Z)-decenoyl-CoA (RHEA:84663)

Literature: PMID:833142, PMID:4828315, PMID:20463021
